Ligand: LTB+LTA
Organism: Homo sapiens

Receptors in cell-cell communication lists:
LTBR (Tumor necrosis factor receptor superfamily member 3): listed by ICELLNET v2; Cytokine: TNF; PMID 11239407